2-oxoglutarate decarboxylase
Rhea reaction RHEA:10524

Enzyme classification: EC 4.1.1.71, 2-oxoglutarate decarboxylase
Equation: 2-oxoglutarate + H(+) = succinate semialdehyde + CO2
Left side:
- 2-oxoglutarate [2-oxoglutarate(2−)]: CHEBI:16810; formula C5H4O5, charge -2; SMILES O=C([O-])CCC(=O)C(=O)[O-]
- H(+) [hydron]: CHEBI:15378; formula H, charge 1; SMILES [H+]
Right side:
- succinate semialdehyde [4-oxobutanoate]: CHEBI:57706; formula C4H5O3, charge -1; SMILES O=CCCC(=O)[O-]
- CO2 [carbon dioxide]: CHEBI:16526; formula CO2, charge 0; SMILES O=C=O
Reaction SMILES (left to right): O=C([O-])CCC(=O)C(=O)[O-].[H+]>>O=CCCC(=O)[O-].O=C=O
Status: approved, chemically balanced.
Gene Ontology function: GO:0008683 2-oxoglutarate decarboxylase activity
Cross-references: MetaCyc RXN-7774; KEGG R00272

Enzymes curated in Swiss-Prot (13 proteins, 13 organisms):
- Mycobacterium tuberculosis (strain ATCC 25618 / H37Rv): kgd, Multifunctional 2-oxoglutarate metabolism enzyme (P9WIS5; experimental; PMID:16027371)
- Mycolicibacterium smegmatis (strain ATCC 700084 / mc(2)155) (Mycobacterium smegmatis): kgd, Multifunctional 2-oxoglutarate metabolism enzyme (A0R2B1; experimental; PMID:21867916)
- Mycobacterium bovis (strain ATCC BAA-935 / AF2122/97): kgd, Multifunctional 2-oxoglutarate metabolism enzyme (Q7U0A6)
- Mycobacterium bovis (strain BCG / Pasteur 1173P2): kgd, Multifunctional 2-oxoglutarate metabolism enzyme (A1KI36)
- Mycobacterium leprae (strain TN): kgd, Multifunctional 2-oxoglutarate metabolism enzyme (Q9CC97)
- Mycobacterium sp. (strain JLS): kgd, Multifunctional 2-oxoglutarate metabolism enzyme (A3Q3N5)
- Mycobacterium sp. (strain KMS): kgd, Multifunctional 2-oxoglutarate metabolism enzyme (A1UK81)
- Mycobacterium sp. (strain MCS): kgd, Multifunctional 2-oxoglutarate metabolism enzyme (Q1B4V6)
- Mycobacterium tuberculosis (strain ATCC 25177 / H37Ra): kgd, Multifunctional 2-oxoglutarate metabolism enzyme (A5U1U6)
- Mycobacterium tuberculosis (strain CDC 1551 / Oshkosh): kgd, Multifunctional 2-oxoglutarate metabolism enzyme (P9WIS4)
- Mycobacterium ulcerans (strain Agy99): kgd, Multifunctional 2-oxoglutarate metabolism enzyme (A0PVU7)
- Mycolicibacterium paratuberculosis (strain ATCC BAA-968 / K-10) (Mycobacterium paratuberculosis): kgd, Multifunctional 2-oxoglutarate metabolism enzyme (Q73WX4)
- Mycolicibacterium vanbaalenii (strain DSM 7251 / JCM 13017 / BCRC 16820 / KCTC 9966 / NRRL B-24157 / PYR-1) (Mycobacterium vanbaalenii): kgd, Multifunctional 2-oxoglutarate metabolism enzyme (A1TDK2)

Literature: PMID:21867916
